Relations of Homo sapiens A4GNT in Recon X, through Pathway Commons
The pairs below are inferred automatically from reactions and complexes. Any citations are for those, not for the pair itself.

A4GNT catalyses a step that follows the step catalysed by C1GALT1 [PMID 10430883, 11677243]; GCNT1 [PMID 9915862, 10430883, 10753916]; GCNT3 [PMID 9915862, 10430883, 10753916]; GCNT4 [PMID 9915862, 10430883, 10753916]; SLC35D2 [PMID 10393322, 10430883, 11304796, 15082721, 15607426].
A4GNT catalyses a step that precedes the step catalysed by ENTPD4 [PMID 9556635, 10393803, 10430883, 10858452].
A4GNT controls consumption of UDP-N-acetyl-alpha-D-glucosamine(2-) [PMID 10430883, 11304796]; beta-D-galactosyl-(1->3)-N-acetyl-D-galactosaminyl group [PMID 10430883]; beta-D-galactosyl-1,3-(N-acetyl-beta-D-glucosaminyl-1,6)-N-acetyl-D-galactosaminyl group [PMID 10430883].
A4GNT controls production of UDP(3-) [PMID 10430883, 11304796].